Pathway figure: MiRNA–mRNA interaction networks containing five cell proliferation and differentiation related pathways
Paper: MicroRNAs and their regulatory networks in Chinese Gushi chicken abdominal adipose tissue during postnatal late development. Yi Chen, et al. BMC Genomics. 2019;20:778. PMC6815035, Fig. 6
Candidate Homo sapiens genes, from OCR of the figure and alias matching: PTPRR, SGK1, PDGFB, NTRK2, BMP5, PRKAG2, KLF2, ERBB4, PRKAA2, TGFB3, STMN1, FST, PDGFRA, SFRP2, PIK3CB

Caption: The miRNA–mRNA interaction networks containing five cell proliferation and differentiation related pathways. The dot indicates miRNA, and the box indicates a target gene that had a negative correlation with a given miRNA. Red indicates up-regulated, green indicates down-regulated, and yellow indicates a miRNA that was up-regulated in a given comparison combination and was down-regulated in other comparison combinations. The five pathways are FoxO signaling pathway, MAPK signaling pathway, TGF-beta signaling pathway, ErbB signaling pathway and Wnt signaling pathway. The miRNA–mRNA pairs in each pathway are shown in Additional file : Table S3
